Coenzyme A biosynthesis in Streptococcus uberis (strain ATCC BAA-854 / 0140J)

Class: Cofactor biosynthesis

Sub-pathway: CoA from (R)-pantothenate
Step 4 of 5: Phosphopantetheine adenylyltransferase, gene coaD (SUB1314), UniProt B9DUX7, EC 2.7.7.3
  (R)-4'-phosphopantetheine + ATP + H(+) = 3'-dephospho-CoA + diphosphate [RHEA:19801]
  Cofactors: Mg(2+)
  Location: Cytoplasm
  Evidence for the pathway: by sequence model
